EC 2.8.2.22: aryl-sulfate sulfotransferase (BRENDA) (part 2 of 2)

kcat:
- 0.14 s-1 for 4-nitrophenyl sulfate (at pH 6.7, temperature not specified in the publication); Streptomyces sp. [Kaysser 2010]
- 0.15 s-1 for methylumbelliferone sulfate (at pH 6.7, temperature not specified in the publication); Streptomyces sp. [Kaysser 2010]
- 48.6 s-1 for phenol (at pH 8.0, at 25°C); Escherichia coli [Malojcic 2008]

Specific activity:
- 13.7 µmol/min/mg; Eubacterium sp. [Kobashi 1986]
- 25.6 µmol/min/mg (purified, recombinant, enterokinase-cleaved enzyme); Eubacterium sp. [Kim 2007]
- 37.1 µmol/min/mg (purified recombinant enzyme); Eubacterium sp. [Kim 2007]
- 4.55 µmol/min/mg; Eubacterium sp. [Konishi-Imamura 1994]
- 6.67 µmol/min/mg; Haemophilus sp. [Lee 1995]
- 8.82 µmol/min/mg; Klebsiella sp. [Kim 1992]
- 89.4 µmol/min/mg; Eubacterium sp. [Kim 1986]

Localisation:
- periplasm; Escherichia coli [Grimshaw 2008, Malojcic 2008]

Variants:
- C349S (5% of wild type activity); Lelliottia amnigena [Kwon 2005]
- C349S/C445S (7% of wild type activity); Lelliottia amnigena [Kwon 2005]
- C349S/C445S/C451S (7% of wild type activity); Lelliottia amnigena [Kwon 2005]
- C349S/C451S (8% of wild type activity); Lelliottia amnigena [Kwon 2005]
- C445S (24% of wild type activity); Lelliottia amnigena [Kwon 2005]
- C445S/C451S (7% of wild type activity); Lelliottia amnigena [Kwon 2005]
- C451S (94% of wild type activity); Lelliottia amnigena [Kwon 2005]
- H180L (the mutant shows less than 5% activity compared to the wild type enzyme); Streptomyces sp. [Kaysser 2010]
- H253L (the mutant shows less than 5% activity compared to the wild type enzyme); Streptomyces sp. [Kaysser 2010]
- H308L (the mutant shows less than 5% activity compared to the wild type enzyme); Streptomyces sp. [Kaysser 2010]
- Y101F (reduced enzyme activity); Lelliottia amnigena [Kwon 2001]
- Y123F (severely reduced enzyme activity); Lelliottia amnigena [Kwon 2001]
- Y160F (reduced enzyme activity); Lelliottia amnigena [Kwon 2001]
- Y389F (reduced enzyme activity); Lelliottia amnigena [Kwon 2001]
- Y47F (reduced enzyme activity); Lelliottia amnigena [Kwon 2001]
- Y494F (enzyme activity similar to wild-type enzyme); Lelliottia amnigena [Kwon 2001]
- Y500F (reduced enzyme activity); Lelliottia amnigena [Kwon 2001]
- Y515F (reduced enzyme activity); Lelliottia amnigena [Kwon 2001]
- Y533F (reduced enzyme activity); Lelliottia amnigena [Kwon 2001]
- Y82F (reduced enzyme activity); Lelliottia amnigena [Kwon 2001]
- Y92F (increased enzyme activity); Lelliottia amnigena [Kwon 2001]

Subunits:
- x * 58000, SDS-PAGE; Streptomyces sp. [Kaysser 2010]
- x * 70000, SDS-PAGE; Desulfitobacterium hafniense [Van Der Horst 2012]
- x * 71400, calculated from amino acid sequence; Desulfitobacterium hafniense [Van Der Horst 2012]
- x * 75000, cleaved recombinant enzyme, SDS-PAGE; Eubacterium sp. [Kim 2007]
- dimer (2 * 73000, SDS-PAGE); Klebsiella sp. [Kim 1992]
- homodimer (1 * 128000Da, size-exclusion chromatography); Escherichia coli [Grimshaw 2008]
- homodimer (2 * 63765, freshly purified enzyme, electrospray ionization mass spectrometry); Escherichia coli [Malojcic 2008]
- homodimer (2 * 63800, X-ray crystallography); Escherichia coli [Malojcic 2008]
- monomer (1 * 64000, SDS-PAGE); Lelliottia amnigena [Kwon 1999]
- tetramer (4 * 70000, SDS-PAGE); Haemophilus sp. [Lee 1995]
- tetramer (4 * 80000); Eubacterium sp., [Clostridium] innocuum [Kobashi 1987, Mozhaev 2002]
- tetramer (4 * 80000 SDS-PAGE); Eubacterium sp. [Kim 1986]

Molecular weight:
- 128000 Da (size-exclusion chromatography, homodimer); Escherichia coli [Grimshaw 2008]
- 160000 Da (gel filtration); Klebsiella sp. [Kim 1992]
- 290000 Da (gel filtration); Haemophilus sp. [Lee 1995]
- 315000 Da; Eubacterium sp. [Kobashi 1987]
- 315000 Da (gel filtration); Eubacterium sp. [Kim 1986]
- 320000 Da; [Clostridium] innocuum [Mozhaev 2002]
- 58000 Da (x * 58000, SDS-PAGE); Streptomyces sp. [Kaysser 2010]
- 63765 Da (2 * 63765, freshly purified enzyme, electrospray ionization mass spectrometry); Escherichia coli [Malojcic 2008]
- 63800 Da (2 * 63800, X-ray crystallography); Escherichia coli [Malojcic 2008]
- 63880 Da (calculated from nucleotide sequence); Lelliottia amnigena [Kwon 1999]
- 64000 Da (SDS-PAGE, gel filtration, wild-type and mutant enzymes); Lelliottia amnigena [Kwon 1999]
- 70000 Da (4 * 70000, SDS-PAGE); Haemophilus sp. [Lee 1995]
- 70000 Da (x * 70000, SDS-PAGE); Desulfitobacterium hafniense [Van Der Horst 2012]
- 71400 Da (x * 71400, calculated from amino acid sequence); Desulfitobacterium hafniense [Van Der Horst 2012]
- 73000 Da (2 * 73000, SDS-PAGE); Klebsiella sp. [Kim 1992]
- 75000 Da (x * 75000, cleaved recombinant enzyme, SDS-PAGE); Eubacterium sp. [Kim 2007]
- 80000 Da (4 * 80000); Eubacterium sp., [Clostridium] innocuum [Kobashi 1987, Mozhaev 2002]
- 80000 Da (4 * 80000 SDS-PAGE); Eubacterium sp. [Kim 1986]

pH optimum:
- optimal pH depends on acceptor substrate; Eubacterium sp. [Kobashi 1986]
- 10-10.5; Klebsiella sp. [Kim 1992]
- 6.7; Streptomyces sp. [Kaysser 2010]
- 8 (assay at); Eubacterium sp. [Kim 2007]
- 8 (tyramine, salicylamide); Eubacterium sp. [Kim 1986]
- 8-9; Eubacterium sp. [Kobashi 1987]
- 8.5 (phenol); Eubacterium sp. [Kim 1986]
- 9; Lelliottia amnigena [Kwon 1999]
- 9 (phenolphthalein); Eubacterium sp. [Kim 1986]
- 9.6; Desulfitobacterium hafniense [Van Der Horst 2012]

pH range:
- 5-7.6 (maximal activity is observed at pH 6.7 with half-maximal values at pH 5.0 and 7.6); Streptomyces sp. [Kaysser 2010]
- 9-10; Desulfitobacterium hafniense [Van Der Horst 2012]

Temperature optimum:
- 37 °C (assay at); Eubacterium sp., Klebsiella sp. [Kim 1986, Kim 1992, Kim 2007]

pI:
- 3.9; Eubacterium sp. [Kim 1986]
- 9 (calculated from amino acid sequence, isoelectric focussing); Lelliottia amnigena [Kwon 1999]

pH stability:
- 5.5-7 (most stable pH for storage); Eubacterium sp. [Kim 1986]

Thermal stability:
- 45 °C (10 min, pH 5.5-7, 50% loss of activity); Eubacterium sp. [Kim 1986]
- 47 °C (the melting temperature is at 47°C); Desulfitobacterium hafniense [Van Der Horst 2012]
- 50 °C (10 min, stable below); Klebsiella sp. [Kim 1992]
- 55 °C (10 min, pH 5.5-7, complete loss of activity); Eubacterium sp. [Kim 1986]
- 60 °C (10 min, inactivation); Klebsiella sp. [Kim 1992]

Stability:
- 4-nitrophenyl sulfate, stabilizes against thermal inactivation and against inactivation on storage under cold conditions; Eubacterium sp. [Kim 1986]

Storage:
- 4°C or -20°C, more than 50% loss of activity after 1 month; Eubacterium sp. [Kim 1986]

Organic solvents:
- 2-pentanone (enzyme activity in biphasic systems with more polar solvents gets completely lost); [Clostridium] innocuum [Mozhaev 2002]
- acetonitrile (enzyme tolerates presence of 10% of polar cosolvents but loses significant activity at higher solvent concentrations of 30-40%); [Clostridium] innocuum [Mozhaev 2002]
- butyl acetate (enzyme activity in biphasic systems with more polar solvents gets completely lost); [Clostridium] innocuum [Mozhaev 2002]
- chloroform (retains high enzyme activity in biphasic systems composed of water and nonpolar solvents); [Clostridium] innocuum [Mozhaev 2002]
- cyclohexane (retains high enzyme activity in biphasic systems composed of water and nonpolar solvents); [Clostridium] innocuum [Mozhaev 2002]
- dimethyl formamide (enzyme tolerates presence of 10% of polar cosolvents but loses significant activity at higher solvent concentrations of 30-40%); [Clostridium] innocuum [Mozhaev 2002]
- DMSO (the enzyme is stable in the presence of 10% (v/v) of DMSO and even in 25% of DMSO, the remaining activity is still 733); Desulfitobacterium hafniense [Van Der Horst 2012]
- Ethyl acetate (enzyme activity in biphasic systems with more polar solvents gets completely lost); [Clostridium] innocuum [Mozhaev 2002]
- Methanol (enzyme tolerates presence of 10% of polar cosolvents but loses significant activity at higher solvent concentrations of 30-40%); [Clostridium] innocuum [Mozhaev 2002]
- methyl tert-butyl ether (enzyme activity in biphasic systems with more polar solvents gets completely lost); [Clostridium] innocuum [Mozhaev 2002]
- toluene (retains high enzyme activity in biphasic systems composed of water and nonpolar solvents); [Clostridium] innocuum [Mozhaev 2002]

Cloning:
- expressed in Escherichia coli; Homo sapiens [Bidwell 1998]
- expressed in Escherichia coli BL21(DE3)cells; Desulfitobacterium hafniense [Van Der Horst 2012]
- expressed in Escherichia coli NM522; Lelliottia amnigena [Kwon 2005]
- expressed in Escherichia coli Rosetta2 (DE3)pLys cells; Streptomyces sp. [Kaysser 2010]
- expression in Escherichia coli K12; Escherichia coli [Grimshaw 2008]
- gene astA, cloned from a genomic library, DNA and amino acid sequence determination and analysis, subcloning in Escherichia coli strain TH2, expression of His-tagged enzyme in Escherichia coli strain BL21 (DE3); Eubacterium sp. [Kim 2007]

Purification:
- chromatography; Escherichia coli [Grimshaw 2008]
- homogeneity; Haemophilus sp. [Lee 1995]
- nickel affinity column chromatography, and Superdex 200 gel filtration; Streptomyces sp. [Kaysser 2010]
- Poros column chromatography and Q-FF column chromatography; Desulfitobacterium hafniense [Van Der Horst 2012]
- purification using polyclonal antibodies; Eubacterium sp. [Konishi-Imamura 1994]
- recombinant His-tagged enzyme from Escherichia coli strain BL21 (DE3) by treatement with enterokinase to exclude the DsbA and nickel affinity chromatography; Eubacterium sp. [Kim 2007]
- recombinant protein; Lelliottia amnigena [Kwon 1999]

Names used:
- arylsulfate sulfotransferase; Eubacterium sp., Escherichia coli, Desulfitobacterium hafniense, Streptomyces sp. [Kim 2007, Grimshaw 2008, Malojcic 2008, Van Der Horst 2012, Kaysser 2010, Roubalova 2015, Tang 2013]
- ASST; Eubacterium sp., Escherichia coli, Streptomyces sp., Conexibacter woesei [Kim 2007, Grimshaw 2008, Malojcic 2008, Tang 2013, Wiker 2019]
- AST; Desulfitobacterium hafniense [Van Der Horst 2012, Roubalova 2015]
- Cpz4; Streptomyces sp., Conexibacter woesei [Kaysser 2010, Tang 2013, Wiker 2019]
- Cwoe_4788 (locus name); Conexibacter woesei [Wiker 2019]
- CwoeST; Conexibacter woesei [Wiker 2019]
- PAPS-independent ASST; Conexibacter woesei [Wiker 2019]
- PAPS-independent sulfotransferase; Conexibacter woesei [Wiker 2019]

References:
[Kobashi 1987] Kobashi, K.; Kim, D.H.; Morikawa, T. A novel type of arylsulfotransferase (1987), J. Protein Chem., 6, 237-244.
[Kim 1986] Kim, D.H.; Konishi, L.; Kobashi, K. Purification, characterization and reaction mechanism of novel arylsulfotransferase obtained from an anaerobic bacterium of human intestine (1986), Biochim. Biophys. Acta, 872, 33-41.
[Konishi-Imamura 1994] Konishi-Imamura, L.; Dohi, K.; Sato, M.; Kobashi, K. Improved purification of arylsulfate sulfotransferase from human intestinal bacterium by using polyclonal antibody (1994), J. Biochem., 115, 1097-1100.
[Kim 1992] Kim, D.H.; Kim, H.S.; Kobashi, K. Purification and characterization of novel sulfotransferase obtained from Klebsiella K-36, an intestinal bacterium of rat (1992), J. Biochem., 112, 456-460.
[Bidwell 1998] Bidwell, L.M.; Gillam, E.M.J.; Gaedigk, A.; Zhu, X.; Grant, D.; McManus, M.E. Bacterial expression of two human aryl sulfotransferases (1998), Chem. Biol. Interact., 109, 137-141.
[Kwon 1999] Kwon, A.R.; Oh, T.G.; Kim, D.H.; Choi, E.C. Molecular cloning of the arylsulfate sulfotransferase gene and characterization of its product from Enterobacter amnigenus AR-37 (1999), Protein Expr. Purif., 17, 366-372.
[Kwon 2001] Kwon, A.R.; Yun, H.J.; Choi, E.C. Kinetic mechanism and identification of the active site tyrosine residue in Enterobacter amnigenus arylsulfate sulfotransferase (2001), Biochem. Biophys. Res. Commun., 285, 526-529.
[Lee 1995] Lee, N.S.; Kim, B.T.; Kim, D.H.; Kobashi, K. Purification and reaction mechanism of arylsulfate sulfotransferase from Haemophilus K-12, a mouse intestinal bacterium (1995), J. Biochem., 118, 796-801.
[Mozhaev 2002] Mozhaev, V.V.; Khmelnitsky, Y.L.; Sanchez-Riera, F.; Maurina-Brunker, J.; Rosson, R.A.; Grund, A.D. Arylsulfotransferase from Clostridium innocuum-A new enzyme catalyst for sulfation of phenol-containing compounds (2002), Biotechnol. Bioeng., 78, 567-575.
[Kobashi 1986] Kobashi, K.; Kim, D.H. A novel sulfotransferase sulfates tyrosine-containing peptides and proteins (1986), Biochem. Biophys. Res. Commun., 140, 38-42.
[Kwon 2005] Kwon, A.R.; Choi, E.C. Role of disulfide bond of arylsulfate sulfotransferase in the catalytic activity (2005), Arch. Pharm. Res., 28, 561-565.
[Kim 2007] Kim, B.; Hyun, Y.J.; Lee, K.S.; Kobashi, K.; Kim, D.H. Cloning, expression and purification of arylsulfate sulfotransferase from Eubacterium A-44 (2007), Biol. Pharm. Bull., 30, 11-14.
[Grimshaw 2008] Grimshaw, J.P.; Stirnimann, C.U.; Brozzo, M.S.; Malojcic, G.; Gruetter, M.G.; Capitani, G.; Glockshuber, R. DsbL and DsbI form a specific dithiol oxidase system for periplasmic arylsulfate sulfotransferase in uropathogenic Escherichia coli (2008), J. Mol. Biol., 380, 667-680.
[Malojcic 2008] Malojcic, G.; Owen, R.L.; Grimshaw, J.P.; Brozzo, M.S.; Dreher-Teo, H.; Glockshuber, R. A structural and biochemical basis for PAPS-independent sulfuryl transfer by aryl sulfotransferase from uropathogenic Escherichia coli (2008), Proc. Natl. Acad. Sci. USA, 105, 19217-19222.
[Van Der Horst 2012] Van Der Horst, M.; Van Lieshout, J.; Bury, A.; Hartog, A.; Wever, R. Sulfation of various alcoholic groups by an arylsulfate sulfotransferase from Desulfitobacterium hafniense and synthesis of estradiol sulfate (2012), Adv. Synth. Catal., 354, 3501-3508.
[Kaysser 2010] Kaysser, L.; Eitel, K.; Tanino, T.; Siebenberg, S.; Matsuda, A.; Ichikawa, S.; Gust, B. A new arylsulfate sulfotransferase involved in liponucleoside antibiotic biosynthesis in Streptomycetes (2010), J. Biol. Chem., 285, 12684-12694.
[Roubalova 2015] Roubalova, L.; Purchartova, K.; Papou?kova, B.; Vacek, J.; K?en, V.; Ulrichova, J.; Vrba, J. Sulfation modulates the cell uptake, antiradical activity and biological effects of flavonoids in vitro: An examination of quercetin, isoquercitrin and taxifolin (2015), Bioorg. Med. Chem., 23, 5402-5409.
[Tang 2013] Tang, X.; Eitel, K.; Kaysser, L.; Kulik, A.; Grond, S.; Gust, B. A two-step sulfation in antibiotic biosynthesis requires a type III polyketide synthase (2013), Nat. Chem. Biol., 9, 610-615.
[Wiker 2019] Wiker, F.; Konnerth, M.; Helmle, I.; Kulik, A.; Kaysser, L.; Gross, H.; Gust, B. Identification of novel alpha-pyrones from Conexibacter woesei serving as sulfate shuttles (2019), ACS Chem. Biol., 14, 1972-1980 .